A drug

[Properties]
* Formula: C22H35IO2
* Exact mass: 454.1693
* Mol weight: 458.42

[Efficacy]
* Diagnostic aid, Radioactive agent

Name of this drug: Iodofiltic acid I 123 (USAN/INN)
KEGG drug D06608
Also called: 15-(4-Iodophenyl)-3(R,S)-methylpentadecanoic acid (123I); 15-(p-Iodophenyl)-3-methylpentadecanoic acid (123I); Zemiva (TN)

[Classification]
* Therapeutic category of drugs in Japan > 4  Agents affecting cellular function > 43  Radioactive drugs > 430  Radioactive drugs > 4300  Radioactive drugs

[Comment]
* Metabolic imaging pharmaceutical for detection of ischemic myocardium
* Same as: C13426
* Therapeutic category: 4300
* Product: D06608<JP>

[Cross-references]
* PubChem: 47208259
* ChEBI: 31683
* LigandBox: D06608
